Curated chemical-gene interactions, Comparative Toxicogenomics Database
Organism: Sus scrofa

Interactions in context:
- [Alkalies co-treated with the compound] results in decreased expression of IFNG mRNA (PMID 11767050)
- [Alkalies co-treated with the compound] results in increased expression of IL10 mRNA (PMID 11767050)
- [Alkalies co-treated with the compound] results in decreased expression of IL2 mRNA (PMID 11767050)
- [Alkalies co-treated with the compound] results in increased expression of IL4 mRNA (PMID 11767050)
- [Alkalies co-treated with the compound] results in increased expression of IL6 mRNA (PMID 11767050)
- [laminaran co-treated with fucoidan co-treated with the compound] promotes the reaction [Lipopolysaccharides results in increased expression of TNF mRNA] (PMID 21948611)

Compound: Minerals (MeSH D008903)
